Organism: Homo sapiens
Source: PhosphoSitePlus regulatory sites

Modified sites with a known effect (8):
- Y32 phosphorylation: QNHFVDEyDPTIEDS | domain Ras | function: activity, inhibited | process: carcinogenesis, inhibited; signaling pathway regulation | note: inhibits MAPK signaling | PMID 33413561
- T35 phosphorylation: FVDEYDPtIEDSYRK | domain Ras | process: apoptosis, induced | PMID 9264402
- Y64 phosphorylation: DTAGQEEySAMRDQY | domain Ras | function: molecular association, regulation; protein conformation | protein binding: ARAF (disrupted) | PMID 38297137
- K104 acetylation: REQIKRVkDSDDVPM | function: sumoylation | PMID 29435114
- K117 ubiquitylation: PMVLVGNkCDLAART | domain Ras | function: enzymatic activity, induced | PMID 24247240
- Y137 phosphorylation: AQDLARSyGIPYIET | domain Ras | function: molecular association, regulation | protein binding: RASA1 (induced); RAF1 (induced) | PMID 25999467
- T144 phosphorylation: YGIPYIEtSAKTRQG | domain Ras | function: protein degradation; molecular association, regulation; ubiquitination; phosphorylation | process: carcinogenesis, inhibited; cell growth, inhibited; transcription, inhibited; signaling pathway regulation | protein binding: CTNNB1 (disrupted); BTRC (induced) | note: ERK phosphorylation, ERK pathway activation | PMID 22494971; 30413483
- T148 phosphorylation: YIETSAKtRQGVEDA | domain Ras | function: protein degradation; molecular association, regulation; ubiquitination; phosphorylation | process: carcinogenesis, inhibited; cell growth, inhibited; transcription, inhibited; signaling pathway regulation | protein binding: CTNNB1 (disrupted); BTRC (induced) | note: ERK phosphorylation, ERK pathway activation | PMID 22494971; 30413483

Protein: HRAS (HRas proto-oncogene, GTPase)
Protein type: G protein; G protein, monomeric; G protein, monomeric, Ras; Motility/polarity/chemotaxis; Oncoprotein
UniProt: P01112
